(GlcNAc)3 (Man)5
KEGG glycan G02252

Properties:
- Mass: 1438.3
- Composition: (GlcNAc)3 (Man)5

Cross-references:
- CCSD
- GlyTouCan: G48860TK
- JCGGDB: JCGG-STR009313
